Peptidoglycan recycling in Coxiella burnetii (strain CbuG_Q212) (Coxiella burnetii (strain Q212))

Class: Cell wall biogenesis

Member: Anhydro-N-acetylmuramic acid kinase, gene anmK (CbuG_1833), UniProt B6J2L3, EC 2.7.1.170
  1,6-anhydro-N-acetyl-beta-muramate + ATP + H2O = N-acetyl-D-muramate 6-phosphate + ADP + H(+) [RHEA:24952]
  Function: Catalyzes the specific phosphorylation of 1,6-anhydro-N-acetylmuramic acid (anhMurNAc) with the simultaneous cleavage of the 1,6-anhydro ring, generating MurNAc-6-P. Is required for the utilization of anhMurNAc either imported from the medium or derived from its own cell wall murein, and thus plays a role in cell wall recycling.
  Evidence for the pathway: by sequence model
